Pathway figure: Progesterone as an Anti-Inflammatory Drug and Immunomodulator: New Aspects in Hormonal Regulation of the Inflammation
Paper: Progesterone as an Anti-Inflammatory Drug and Immunomodulator: New Aspects in Hormonal Regulation of the Inflammation. Tatiana A. Fedotcheva, et al. Biomolecules. 2022 Sep;12(9):1299. PMC9496164, F1

Caption: The proposed mechanisms of the P4 immunomodulatory effects. (a) P4 induces PIBF and LIF production, which inhibit the Th1 pathway and reduce the production of proinflammatory cytokines; (b) P4 upregulates Th2 differentiation and anti-inflammatory cytokine synthesis, which downregulate Th1 differentiation; P4 decreases CD8+ T cytotoxicity and upregulates Tregs, which also decrease CD8+ T cytotoxicity; (c) by stimulation of the secreting amphiregulin, P4 activates proliferation and repair in the respiratory tract (RT). P4 decreases the production of proinflammatory cytokines IFN-γ, IL-6, and TNF-α by NK (natural killer) and dendritic cells, as well as decreases NO synthesis by macrophages. Red arrow—inhibition, green arrow—stimulation.
